Unfolded protein response illustrating the activation of PERK and increase of binding immunoglobulin protein (BiP), EIF2A-P, ATF4 and CHOP
Endoplasmic reticulum stress in spinal and bulbar muscular atrophy: a potential target for therapy. Karli Montague, et al. Brain. 2014 Jul;137(7):1894-1906. PMC4065020, F1

The unfolded protein response illustrating the activation of PERK and increase of binding immunoglobulin protein (BiP), EIF2A-P, ATF4 and CHOP. One arm of the unfolded protein response, which appears to be elevated in motor neuron disease, is initiated by the activation of PERK. The schematic depicts this pathway and highlights the markers that are examined in this study (red boxes). They included: (1) BiP, a misfolded protein sensor; (2) ATF4, a transcription factor that is exempt from the global translational arrest that results is a consequence of the unfolded protein response; and (3) CHOP, a pro-apoptotic marker that is transcribed downstream of ATF4. ER = endoplasmic reticulum.

Possible Homo sapiens genes, matched automatically to the figure's text: CASP8, CASP7, CASP12, CASP3, EIF2AK3, CASP6, CASP2, CASP1, DDIT3, CASP10, CASP5, CASP14, HSPA5, ATF4, CASP4, CASP9
